A KEGG ortholog group

[Pathways]
- Tight junction (map04530)

The ortholog described above: cingulin-like protein 1
KEGG ortholog K21110
Symbol: CGNL1

[Genes in model organisms]
- Homo sapiens (human): CGNL1
- Mus musculus (house mouse): Cgnl1
- Rattus norvegicus (rat): Cgnl1
- Danio rerio (zebrafish): cgnl1

[References]
- Ohnishi H et al. JACOP, a novel plaque protein localizing at the apical junctional complex with sequence similarity to cingulin. J Biol Chem 279:46014-22 (2004) PMID:15292197
